chitin degradation locus of Thermococcus kodakarensis (PUL0144)

Experimentally studied polysaccharide utilization locus (dbCAN-PUL).
Substrate: chitin
Direction: degradation
Organism: Thermococcus kodakarensis
Genome: AP006878.1, 1552919-1569129
Loci: TK1754-TK1765
Evidence: enzyme activity assay, Western Blot
PMID: 16199574
CAZyme families: CE14,GH1,GH18,GH35
Paper: Characterization of a novel glucosamine-6-phosphate deaminase from a hyperthermophilic archaeon. 16199574, J Bacteriol. 2005 Oct;187(20):7038-44. doi: 10.1128/JB.187.20.7038-7044.2005.

A key step in amino sugar metabolism is the interconversion between fructose-6-phosphate (Fru6P) and glucosamine-6-phosphate (GlcN6P). This conversion is catalyzed in the catabolic and anabolic directions by GlcN6P deaminase and GlcN6P synthase, respectively, two enzymes that show no relationship with one another in terms of primary structure. In this study, we examined the catalytic properties and regulatory features of the glmD gene product (GlmD(Tk)) present within a chitin degradation gene cluster in the hyperthermophilic archaeon Thermococcus kodakaraensis KOD1. Although the protein GlmD(Tk) was predicted as a probable sugar isomerase related to the C-terminal sugar isomerase domain of GlcN6P synthase, the recombinant GlmD(Tk) clearly exhibited GlcN6P deaminase activity, generating Fru6P and ammonia from GlcN6P. This enzyme also catalyzed the reverse reaction, the ammonia-dependent amination/isomerization of Fru6P to GlcN6P, whereas no GlcN6P synthase activity dependent on glutamine was observed. Kinetic analyses clarified the preference of this enzyme for the deaminase reaction rather than the reverse one, consistent with the catabolic function of GlmD(Tk). In T. kodakaraensis cells, glmD(Tk) was polycistronically transcribed together with upstream genes encoding an ABC transporter and a downstream exo-beta-glucosaminidase gene (glmA(Tk)) within the gene cluster, and their expression was induced by the chitin degradation intermediate, diacetylchitobiose. The results presented here indicate that GlmD(Tk) is actually a GlcN6P deaminase functioning in the entry of chitin-derived monosaccharides to glycolysis in this hyperthermophile. This enzyme is the first example of an archaeal GlcN6P deaminase and is a structurally novel type distinct from any previously known GlcN6P deaminase.

Genes in order:

TK1754, 1-2361 (-): CAZyme, GH35
TK1755, 2367-3347 (-): signal transduction protein, SIS,SIS
TK1756, 3348-4316 (-): transporter, TC 3.A.1.5.6
TK1757, 4309-5286 (-): transporter, TC 3.A.1.5.6
TK1758, 5283-6227 (-): transporter, TC 3.A.1.5.6
TK1759, 6230-7228 (-): transporter, TC 3.A.1.5.6
TK1760, 7275-9155 (-): transporter, TC 3.A.1.5.6
TK1761, 9390-10844 (+): CAZyme, GH1
TK1762, 10841-11050 (+): hypothetical protein, conserved
TK1763, 11047-11496 (+): predicted nucleic acid-binding protein, containing PIN domain
TK1764, 11518-12321 (-): CAZyme, CE14
TK1765, 12564-16211 (+): CAZyme, GH18